hatakeyama_model_2003 (CellML model, repository JANNA17/FYP-3)

Publication: PMID 12691603

Checked model in COR. Added a couple of initial values, corrected the unit definitions and also several units in several equations.
The model now runs in PCEnv to replicate the published results - we think! The only question mark is over how the variables are expressed - as nM in the model and then as %s in the figures. We're not sure why there's this difference.

Component geometry
  values: kf5 = 100 second order rate constant, kb5 = 0.1 first order rate constant, kf23 = 100 second order rate constant, kb23 = 2 first order rate constant, kf14 = 0.00673 first order rate constant, k14 = 0.00807 um, kf29 = 507000 second order rate constant, kb29 = 234 first order rate constant, R_ShGS = 0 um
Component PI3K
  values: kf1 = 1.2 second order rate constant, kb1 = 0.00076 first order rate constant, kf2 = 10 second order rate constant, kb2 = 0.1 first order rate constant, kf3 = 1 first order rate constant, kb3 = 0.01 first order rate constant, kf34 = 0.001 first order rate constant, kb34 = 0 first order rate constant, V4 = 0.0625 flux, k4 = 0.05 um, kf6 = 20 first order rate constant, kb6 = 5 first order rate constant, kf7 = 60000 second order rate constant, kb7 = 546 first order rate constant, kf8 = 2040 first order rate constant, kb8 = 1.57e+07 second order rate constant, kf9 = 40.8 first order rate constant, kb9 = 0 second order rate constant, V10 = 1.54e-05 flux, k10 = 0.34 um, kf24 = 9.85 first order rate constant, kb24 = 0.0985 first order rate constant, kf25 = 45.8 first order rate constant, kb25 = 47 second order rate constant, V26 = 2.62 flux, k26 = 3.68 um, R = 0.0796 um, Shc = 1.06 um, PI3K = 0.00816 um, HRG = 0.33 um, R_HRG = 0 um, R_HRG2 = 0 um, Internalisation = 0 um, RP = 0 um, R_Shc = 0 um, R_ShP = 0 um, ShP = 0 um, ShGS = 0 um, GS = 0.0105 um, R_PI3K = 0 um, R_PI3Kstar = 0 um, PI3Kstar = 0 um, two = 2
  d(R)/dtime = (-kf1) * R * HRG + kb1 * R_HRG
  d(HRG)/dtime = (-kf1) * R * HRG + kb1 * R_HRG
  d(R_HRG)/dtime = kf1 * R * HRG - kb1 * R_HRG - two * (kf2 * R_HRG * R_HRG - kb2 * R_HRG2)
  d(R_HRG2)/dtime = kf2 * R_HRG * R_HRG - kb2 * R_HRG2 - (kf3 * R_HRG2 - kb3 * RP) + V4 * RP / (k4 + RP)
  d(RP)/dtime = kf3 * R_HRG2 - kb3 * RP - V4 * RP / (k4 + RP) - (kf5 * RP * Shc - kb5 * R_Shc) + kf8 * R_ShGS - kb8 * ShGS * RP - (kf23 * RP * PI3K - kb23 * R_PI3K) + kf25 * R_PI3Kstar - kb25 * RP * PI3Kstar - (kf34 * RP - kb34 * Internalisation)
  d(Internalisation)/dtime = kf34 * RP - kb34 * Internalisation
  d(R_Shc)/dtime = kf5 * pzap70 * Shc - kb5 * R_Shc - (kf6 * R_Shc - kb6 * R_ShP)
  d(Shc)/dtime = -(kf5 * pzap70 * Shc - kb5 * R_Shc) + V10 * ShP / (k10 + ShP)
  d(R_ShP)/dtime = kf6 * R_Shc - kb6 * R_ShP - (kf7 * R_ShP * GS - kb7 * R_ShGS)
  d(GS)/dtime = -(kf7 * R_ShP * GS - kb7 * R_ShGS) + kf9 * ShGS - kb9 * GS * ShP
  d(ShP)/dtime = kf9 * ShGS - kb9 * GS * ShP - V10 * ShP / (k10 + ShP)
  d(R_ShGS)/dtime = kf7 * R_ShP * GS - kb7 * R_ShGS - (kf8 * R_ShGS - kb8 * ShGS * pzap70)
  d(ShGS)/dtime = kf8 * R_ShGS - kb8 * ShGS * pzap70 - (kf9 * ShGS - kb9 * GS * ShP)
  d(R_PI3K)/dtime = kf23 * RP * PI3K - kb23 * R_PI3K - (kf24 * R_PI3K - kb24 * R_PI3Kstar)
  d(PI3K)/dtime = -(kf23 * RP * PI3K - kb23 * R_PI3K) + V26 * PI3Kstar / (k26 + PI3Kstar)
  d(R_PI3Kstar)/dtime = kf24 * R_PI3K - kb24 * R_PI3Kstar - (kf25 * R_PI3Kstar - kb25 * RP * PI3Kstar)
  d(PI3Kstar)/dtime = kf25 * R_PI3Kstar - kb25 * RP * PI3Kstar - V26 * PI3Kstar / (k26 + PI3Kstar)
  RP_normalised = 2.5125 * (R_PI3K + R_PI3Kstar + R_Shc + R_ShGS + R_ShP + RP)
Component RasGDPtoRasGTP
  values: RasGTP = 0 um, kf11 = 0.222 first order rate constant, k11 = 0.000181 um, V12 = 0.000289 flux, k12 = 5.71e-05 um, RasGDP = 0.12 um
  d(RasGDP)/dtime = (-kf11) * ShGS * RasGDP / (k11 + RasGDP) + V12 * RasGTP / (k12 + RasGTP)
  d(RasGTP)/dtime = kf11 * ShGS * RasGDP / (k11 + RasGDP) - V12 * RasGTP / (k12 + RasGTP)
Component RAF
  values: RAF_star = 0 um, kf13 = 1.53 first order rate constant, k13 = 0.0117 um, E = 0.007 um, RAF = 0.0961 um
  d(RAF)/dtime = kf14 * (Akt_PIPP + E) * RAF_star / (k14 + RAF_star) - kf13 * RasGTP * RAF / (k13 + RAF)
  d(RAF_star)/dtime = (-kf14) * (Akt_PIPP + E) * RAF_star / (k14 + RAF_star) + kf13 * RasGTP * RAF / (k13 + RAF)
Component Akt
  values: Akt_PIPP = 0 um, kf27 = 16.9 first order rate constant, k27 = 0.0391 um, V28 = 17 flux, k28 = 0.00902 um, V30 = 20 flux, k30 = 80 um, kf31 = 0.107 first order rate constant, k31a = 0.00435 um, V32 = 20 flux, k32 = 80 um, kf33 = 0.211 first order rate constant, k33a = 0.012 um, k16a = 2.2 um, k18a = 0.06 um, P = 0.895 um, PIP3 = 0 um, Akt = 0.00868 um, Akt_PIP3 = 0 um, Akt_PIP = 0 um, PP2A = 0.0114 um, one = 1
  d(P)/dtime = V28 * PIP3 / (k28 + PIP3) - kf27 * PI3Kstar * P / (k27 + P)
  d(PIP3)/dtime = (-V28) * PIP3 / (k28 + PIP3) + kf27 * PI3Kstar * P / (k27 + P) - (kf29 * PIP3 * Akt - kb29 * Akt_PIP3)
  d(Akt)/dtime = -(kf29 * PIP3 * Akt - kb29 * Akt_PIP3)
  d(Akt_PIP3)/dtime = kf29 * PIP3 * Akt - kb29 * Akt_PIP3 - V30 * Akt_PIP3 / (k30 * (one + Akt_PIP / k32) + Akt_PIP3) + kf31 * PP2A * Akt_PIP / (k31a * (one + MEKP / k16a + MEKPP / k18a + Akt_PIPP / k33a) + Akt_PIP)
  d(Akt_PIP)/dtime = V30 * Akt_PIP3 / (k30 * (one + Akt_PIP / k32) + Akt_PIP3) - kf31 * PP2A * Akt_PIP / (k31a * (one + MEKP / k16a + MEKPP / k18a + Akt_PIPP / k33a) + Akt_PIP) - V32 * Akt_PIP / (k32 * (one + Akt_PIP3 / k30) + Akt_PIP) + kf33 * PP2A * Akt_PIPP / (k33a * (one + MEKP / k16a + MEKPP / k18a + Akt_PIP / k31a) + Akt_PIPP)
  d(Akt_PIPP)/dtime = V32 * Akt_PIP / (k32 * (one + Akt_PIP3 / k30) + Akt_PIP) - kf33 * PP2A * Akt_PIPP / (k33a * (one + MEKP / k16a + MEKPP / k18a + Akt_PIP / k31a) + Akt_PIPP)
  Akt_PIPP_normalised = 11.52 * Akt_PIPP
Component MEK
  values: MEKPP = 0 um, PP2Aa = 0.0114 um, MEKP = 0 um, MEK = 0.119 um, kf15 = 3.5 first order rate constant, k15 = 0.317 um, kf16 = 0.058 first order rate constant, k16 = 2.2 um, kf17 = 2.9 first order rate constant, k17 = 0.317 um, kf18 = 0.058 first order rate constant, k18 = 0.06 um, k31 = 0.00435 um, k33 = 0.012 um, one_a = 1
  d(MEK)/dtime = (-kf15) * RAF_star * MEK / (k15 * (one_a + MEKP / k17) + MEK) + kf16 * PP2Aa * MEKP / (k16 * (one_a + MEKPP / k18 + Akt_PIP / k31 + Akt_PIPP / k33) + MEKP)
  d(MEKP)/dtime = kf15 * RAF_star * MEK / (k15 * (one_a + MEKP / k17) + MEK) - kf16 * PP2Aa * MEKP / (k16 * (one_a + MEKPP / k18 + Akt_PIP / k31 + Akt_PIPP / k33) + MEKP) - kf17 * RAF_star * MEKP / (k17 * (one_a + MEK / k15) + MEKP) + kf18 * PP2Aa * MEKPP / (k18 * (one_a + MEKP / k16 + Akt_PIP / k31 + Akt_PIPP / k33) + MEKPP)
  d(MEKPP)/dtime = kf17 * RAF_star * MEKP / (k17 * (one_a + MEK / k15) + MEKP) - kf18 * PP2Aa * MEKPP / (k18 * (one_a + MEKP / k16 + Akt_PIP / k31 + Akt_PIPP / k33) + MEKPP)
  MEKPP_normalised = 0.84 * MEKPP
Component ERK
  values: MKP3 = 0.0024 um, ERK = 1.01 um, ERKP = 0 um, ERKPP = 0 um, kf19 = 9.5 first order rate constant, k19 = 146 um, kf20 = 0.3 first order rate constant, k20 = 0.16 um, kf21 = 16 first order rate constant, k21 = 146 um, kf22 = 0.27 first order rate constant, k22 = 0.06 um, one_b = 1
  J_ERKPP = kf21 * MEKPP * ERKP / (k21 * (one_b + ERK / k19) + ERKP) - kf22 * MKP3 * ERKPP / (k22 * (one_b + ERKP / k20) + ERKPP)
  d(ERK)/dtime = (-kf19) * MEKPP * ERK / (k19 * (one_b + ERKP / k21) + ERK) + kf20 * MKP3 * ERKP / (k20 * (one_b + ERKPP / k22) + ERKP)
  d(ERKP)/dtime = kf19 * MEKPP * ERK / (k19 * (one_b + ERKP / k21) + ERK) - kf20 * MKP3 * ERKP / (k20 * (one_b + ERKPP / k22) + ERKP) - kf21 * MEKPP * ERKP / (k21 * (one_b + ERK / k19) + ERKP) + kf22 * MKP3 * ERKPP / (k22 * (one_b + ERKP / k20) + ERKPP)
  d(ERKPP)/dtime = J_ERKPP
  ERKPP_normalised = 0.099 * J_ERKPP